1-acylglycero-3-phospho-(1'-glycerol)
=====================================

SwissLipids class SLM:000001156.
Abbreviation: LPG
Synonyms: Lysophosphatidylglycerol
Parent class: Monoacylglycero-3-phosphoglycerol
Formula: C7H13O9PR
SMILES: OCC(O)COP([O-])(=O)OCC(O)COC([*])=O
ChEBI: CHEBI:78211
Subclasses: 1-acyl-sn-glycero-3-phospho-(1'-sn-glycerol)
Lipid structures in the class: 65